UDP-glucuronosyltransferase 1-5 (gene UGT1A5, UniProt P35504, HMDBP00490, locus 2q37); also called UDP-glucuronosyltransferase 1-E, UDP-glucuronosyltransferase 1A5, UDPGT 1-5, UGT-1E, UGT1*5, UGT1-05, UGT1.5, UGT1E

Organism: Homo sapiens
Type: enzyme
EC: 2.4.1.17
Location: Endoplasmic reticulum membrane; Microsome; Single-pass membrane protein (Potential)
General function: Involved in transferase activity, transferring hexosyl groups
Specific function: UDPGT is of major importance in the conjugation and subsequent elimination of potentially toxic xenobiotics and endogenous compounds.
Domains: UDPGT (PF00201)

Reactions:
Uridine diphosphate glucuronic acid + acceptor = Uridine 5'-diphosphate + acceptor beta-D-glucuronoside (experimental data)
Uridine diphosphate glucuronic acid + ROH = Uridine 5'-diphosphate + beta-D-Glucuronoside (experimental data; R01383)
reaction R02358 (experimental data)
reaction R02389 (experimental data)
reaction R02478 (experimental data)
reaction R02502 (experimental data)
all-trans-Retinoic acid + Uridine diphosphate glucuronic acid = Retinoyl b-glucuronide + Uridine 5'-diphosphate (experimental data; R02902)
Estradiol + Uridine diphosphate glucuronic acid = 17-beta-Estradiol-3-glucuronide + Uridine 5'-diphosphate (experimental data; R03091)
Etiocholanolone + Uridine diphosphate glucuronic acid = Etiocholanolone glucuronide + Uridine 5'-diphosphate (experimental data; R04352)
reaction R04353 (experimental data)
reaction R04354 (experimental data)
reaction R04683 (experimental data)
reaction R07106 (experimental data)
reaction R08259 (experimental data)
reaction R08261 (experimental data)
reaction R08262 (experimental data)
reaction R08263 (experimental data)
reaction R08615 (experimental data)
4-(Methylnitrosamino)-1-(3-pyridyl)-1-butanol + Uridine diphosphate glucuronic acid = 4-(Methylnitrosamino)-1-(3-pyridyl)-1-butanol glucuronide + Uridine 5'-diphosphate (experimental data; R09426)
4-(Methylnitrosamino)-1-(3-pyridyl)-1-butanol + Uridine diphosphate glucuronic acid = NNAL-N-glucuronide + Uridine 5'-diphosphate (experimental data; R09427)
Uridine diphosphate glucuronic acid + Acceptor = Uridine 5'-diphosphate + Acceptor beta-D-glucuronoside (experimental data; R09428)

Pathways:
Ascorbate and aldarate metabolism (map00053); Chemical carcinogenesis - DNA adducts (map05204); Drug metabolism - cytochrome P450 (map00982); Drug metabolism - other enzymes (map00983); Metabolism of xenobiotics by cytochrome P450 (map00980); Pentose and glucuronate interconversions (map00040); Porphyrin and chlorophyll metabolism (map00860); Retinol metabolism (map00830); Starch and sucrose metabolism (map00500); Steroid hormone biosynthesis (map00140)

Associated metabolites:
2-Methoxyestrone 3-glucuronide; Estrone glucuronide; 17-beta-Estradiol-3-glucuronide; 17-beta-Estradiol glucuronide; Pregnanediol 3-O-glucuronide; 17-alpha-Estradiol-3-glucuronide; Estriol-3-glucuronide; Retinyl beta-glucuronide (PMID 8600986); 3-alpha,20-alpha-Dihydroxy-5-beta-pregnane 3-glucuronide; Estriol 3-sulfate 16-glucuronide; 11-Hydroxyprogesterone 11-glucuronide; 2-Methoxyestrone; Androsterone; Bilirubin; Estrone; Estradiol; Estriol; Testosterone; Uridine 5'-diphosphate; 2-Methoxyestradiol; Etiocholanolone; 3-Methoxy-4-hydroxyphenylglycol glucuronide; Valproic acid glucuronide; Uridine diphosphate glucuronic acid; Cotinine glucuronide; trans-3-Hydroxycotinine glucuronide; Nicotine glucuronide; all-trans-Retinoic acid; Isovalerylglucuronide; Lithocholate 3-O-glucuronide; Cholic acid glucuronide; Glycochenodeoxycholic acid 3-glucuronide; Deoxycholic acid 3-glucuronide; Androsterone glucuronide; Testosterone sulfate; Retinoyl b-glucuronide; Testosterone glucuronide; Bilirubin diglucuronide; Etiocholanolone glucuronide; Codeine; 5-alpha-Dihydrotestosterone glucuronide; 2-Methoxy-estradiol-17b 3-glucuronide; Estriol-16-Glucuronide; 1-Salicylate glucuronide; 4-Hydroxyandrostenedione glucuronide; Indoxyl glucuronide; Cortolone-3-glucuronide; 3,17-Androstanediol glucuronide; Phenethylamine glucuronide; Benzoyl glucuronide (Benzoic acid); Thyroxine glucuronide; Dehydroisoandrosterone 3-glucuronide; Tyramine glucuronide; Dopamine glucuronide; Cholesterol glucuronide; Palmitoyl glucuronide; Bilirubin glucuronide; Estriol-17-glucuronide; Ketoprofen glucuronide; Epinephrine glucuronide; 6-Dehydrotestosterone glucuronide; 11-Oxo-androsterone glucuronide; 3-alpha-Androstanediol glucuronide; Dextrorphan O-glucuronide; 25-Hydroxyvitamin D2-25-glucuronide; Ibuprofen glucuronide; Vitamin D2 3-glucuronide; Aldosterone 18-glucuronide; Triiodothyronine glucuronide; Octanoylglucuronide; Dehydroepiandrosterone 3-glucuronide; 2-Phenylethanol glucuronide; 11-beta-Hydroxyandrosterone-3-glucuronide; 15-Hydroxynorandrostene-3,17-dione glucuronide; Cholestane-3,7,12,25-tetrol-3-glucuronide; Tetrahydroaldosterone-3-glucuronide; 17-Hydroxyandrostane-3-glucuronide; 25-Hydroxyvitamin D2 25-(beta-glucuronide); (23S)-23,25-dihdroxy-24-oxovitamine D3 23-(beta-glucuronide); 6-Hydroxy-5-methoxyindole glucuronide; 5-Hydroxy-6-methoxyindole glucuronide; 3-alpha-hydroxy-5-alpha-androstane-17-one 3-D-glucuronide; 2,2,2-Trichloroethanol; Trichloroethanol glucuronide; SN-38; SN38 glucuronide; Codeine-6-glucuronide; Morphine; Morphine-3-glucuronide; Morphine-6-glucuronide; Water; D-Glucuronic acid; 4-(Methylnitrosamino)-1-(3-pyridyl)-1-butanol; 4-(Methylnitrosamino)-1-(3-pyridyl)-1-butanol glucuronide; NNAL-N-glucuronide

Gene Ontology:
Biological process: xenobiotic metabolic process
Cellular component: endoplasmic reticulum membrane; intracellular membrane-bounded organelle; integral to membrane
Function: catalytic activity; transferase activity, transferring hexosyl groups; transferase activity, transferring glycosyl groups; transferase activity
Molecular function: glucuronosyltransferase activity
Process: metabolic process

References:
PMID 1339448, PMID 11434514